peptidyl-dipeptidase A (EC 3.4.15.1): catalytic mechanism

Angiotensin I-converting enzymes (ACEs) are zinc metalloproteases that cleave dipeptides from the C-termini of short peptide hormones. In humans, ACE has an important role in regulating blood pressure and heart maintenance by catalysing the production of the hypertensive peptide angiotensin II from angiotensin I and the destruction of the hypotensive peptide bradykinin. ACE has minimal sequence homology with other zinc proteases, but it does share the HExxH zinc-binding motif of the well-studied zinc metalloprotease thermolysin.
Reference protein: Angiotensin-converting enzyme, ACE (P12821) of Homo sapiens (Human)
Reaction: water (CHEBI:15377) + dipeptide zwitterion (CHEBI:90799) => L-alpha-amino acid zwitterion (CHEBI:59869) + L-alpha-amino acid zwitterion (CHEBI:59869)

Catalytic residues:
- His992 (His387 in PDB 1o8a chain A): metal ligand
- Ala959 (Ala354 in PDB 1o8a chain A), main-C: electrostatic stabiliser, hydrogen bond acceptor
- Glu1016 (Glu411 in PDB 1o8a chain A): metal ligand
- His958 (His353 in PDB 1o8a chain A): electrostatic stabiliser, hydrogen bond acceptor
- His1118 (His513 in PDB 1o8a chain A): electrostatic stabiliser, hydrogen bond donor
- Tyr1128 (Tyr523 in PDB 1o8a chain A): electrostatic stabiliser, hydrogen bond donor
- Glu989 (Glu384 in PDB 1o8a chain A): electrostatic stabiliser, hydrogen bond acceptor, hydrogen bond donor, proton acceptor, proton donor
- His988 (His383 in PDB 1o8a chain A): metal ligand

Mechanism proposal 1 (rating 3 of 3): The catalytic mechanism of ACE has been inferred from that of thermolysin. It is a hydrolytic reaction and proceeds via a general acid-base reaction mechanism. The nucleophilic water molecule is polarised by a Zn(II) ion and is deprotonated by Glu 384 as it attacks the peptide carbonyl. The zinc ion also coordinates the carbonyl and so activates it towards nucleophilic attack. Accumulation of negative charge on the carbonyl oxygen is stabilised by the zinc ion and a hydrogen bond from Tyr 523, His 353, and His 513. A hydrogen bond with the backbone carbonyl of Ala 354 stabilises the positive charge on the amide of the intermediate. The collapse of the tetrahedral intermediate with protonation of the departing amine group by Glu 384 completes the reaction.
Step 1. This enzyme is activated by chloride. Upon chloride binding the salt bridge between Arg522 and Asp465 is broken. This causes the Tyr523 to move, with Arg522, towards the active site. Glu384 deprotonates the zinc activated water molecule. This activated hydroxide then attacks the carbonyl carbon of the peptide bond in a nucleophilic addition.
Step 2. The amine of the peptide bond deprotonates Glu384.
Step 3. The oxyanion initiates an elimination which cleaves the peptide bond, resulting in both products.
Chemical components: bimolecular nucleophilic addition, intermediate terminated, overall product formed, native state of enzyme regenerated, unimolecular elimination by the conjugate base, intermediate collapse, overall reactant used, intermediate formation, proton transfer
References: Crystal structure ofDrosophilaangiotensin I-converting enzyme bound to captopril and lisinopril1 (PMID:12633854); Structure-function discrimination of the N- and C- catalytic domains of human angiotensin-converting enzyme: implications for Cl- activation and peptide hydrolysis mechanisms (PMID:14983080); Molecular and Thermodynamic Mechanisms of the Chloride-dependent Human Angiotensin-I-converting Enzyme (ACE) (PMID:24297181); Crystal Structure of the N Domain of Human Somatic Angiotensin I-converting Enzyme Provides a Structural Basis for Domain-specific Inhibitor Design (PMID:16476442); Crystal structures of highly specific phosphinic tripeptide enantiomers in complex with the angiotensin-I converting enzyme (PMID:24289879); doi:10.1021/cs500093h
